(9Z)-17-hydroxyoctadec-9-enoate (cpd34331) in ModelSEED biochemistry

formula C18H33O3, charge -1, mass 297.457; SMILES CC(O)CCCCCC/C=C\CCCCCCCC(=O)[O-]; InChIKey UMIZOHMCQYCZRX-IHWYPQMZSA-M

Synonyms: 17-hydroxy-(9Z)-octadecenoate; 17-hydroxyoleate

MetaCyc CPD-16894; ChEBI 144040

Formed in:
- O2 + Oleate + reduced [NADPH--hemoprotein reductase] <=> H2O + H+ + (9Z)-17-hydroxyoctadec-9-enoate + oxidized [NADPH--hemoprotein reductase] (rxn54962)
Consumed in:
- UDP-glucose + (9Z)-17-hydroxyoctadec-9-enoate <=> UDP + H+ + (9Z)-17-hydroxyoctadec-9-enoate 17-O-beta-D-glucoside (rxn54966)